Diacyl lipopeptide and bacteriocin activation of TLR6_TLR2 receptor (Human)
Organism: Homo sapiens
Type: Gene Ontology causal activity model

Steps, upstream to downstream:
1. lipopolysaccharide immune receptor activity, enabled by Toll-like receptor 2-Toll-like receptor 6 protein complex (made of TLR2, TLR6) [PMID 16880211]
   input: diacyl lipopeptide (located in extracellular region) [PMID 21050945]; bacteriocin (located in extracellular region) [PMID 16880211]; MYD88 [PMID 25870276]
   occurs in: plasma membrane [PMID 16880211]
   part of: toll-like receptor TLR6:TLR2 signaling pathway [PMID 16880211]
   directly positively regulates (+) step 2 (MYD88 signaling adaptor activity) [PMID 16880211]

2. signaling adaptor activity, enabled by MYD88 [PMID 16751103]
   occurs in: plasma membrane [PMID 16751103]
   part of: toll-like receptor TLR6:TLR2 signaling pathway [PMID 36964784]
   indirectly positively regulates (+) step 3 (RELA DNA-binding transcription factor activity, RNA polymerase II-specific) [PMID 16751103]

3. DNA-binding transcription factor activity, RNA polymerase II-specific, enabled by RELA [PMID 3091258]
   occurs in: chromatin [PMID 1406630]
   part of: toll-like receptor TLR6:TLR2 signaling pathway [PMID 27708357]

Gene products: MYD88, RELA, TLR2, TLR6